Methanogenesis from methylated amine in Methanosarcina barkeri

Class: One-carbon metabolism

Member: Methylcobamide:CoM methyltransferase MtbA, gene mtbA, UniProt O30640, EC 2.1.1.247
  methyl-Co(III)-[methylamine-specific corrinoid protein] + coenzyme M = Co(I)-[methylamine-specific corrinoid protein] + methyl-coenzyme M + H(+) [RHEA:18773] PMID:10852929, PMID:7635826, PMID:8702528, PMID:9195968
  Cofactors: Zn(2+)
  Regulation: Inhibited by EDTA and EGTA.
